Organism: multiple species (generic pathway)

Steps (the source gives no order; links and order are inferred where one step's product is used by another):

Step 1: State transition
Inputs: H2O + dTMP
Outputs: Pi + Thymidine
Catalysed by: 5'-Nucleotidase
Where:
  5'-Nucleotidase: family of Homo sapiens NT5E; Macaca mulatta NT5E; Mus musculus Nt5e; Pan troglodytes NT5E; Rattus norvegicus Nt5e
Leads to: step 2

Step 2: State transition
Inputs: Pi + Thymidine
Outputs: 2-Deoxyribose-1-Phosphate + Thymine
Catalysed by: Nucleoside Phosphorylase
Where:
  Nucleoside Phosphorylase: family of Bacillus subtilis subsp. subtilis str. 168 pdp; Deinococcus radiodurans R1 = ATCC 13939 = DSM 20539 DR_0443; Escherichia coli K-12 deoA; Methanocaldococcus jannaschii DSM 2661 MJ0667; Methanosarcina acetivorans C2A MA_3242; Streptomyces coelicolor A3(2) deoA; Thermotoga maritima MSB8 TM_1653
Leads to: step 3

Step 3: State transition
Inputs: NADH + H+ + Thymine
Outputs: NAD+ + Dihydrothymine
Catalysed by: Dihydrouracil Dehydrogenase
Where:
  Dihydrouracil Dehydrogenase: family of Homo sapiens DPYD; Bos taurus F1N549; Macaca mulatta DPYD; Mus musculus Dpyd; Pan troglodytes DPYD; Rattus norvegicus Dpyd
Leads to: step 4

Step 4: State transition
Inputs: H2O + Dihydrothymine
Outputs: Beta-Ureidoisobutyrate
Catalysed by: Dihydropyrimidinase
Where:
  Dihydropyrimidinase: family of Homo sapiens DPYSL3, DPYSL5, DPYSL2, DPYS; Arabidopsis thaliana PYD2; Bos taurus DPYSL5, DPYS, DPYSL2; Canis lupus familiaris DPYS, DPYSL5; Gallus gallus DPYSL2; Macaca mulatta DPYSL5, DPYS; Monodelphis domestica DPYSL5; Mus musculus Dpysl5, Dpysl2, Dpysl3, Dpys; Ornithorhynchus anatinus DPYSL5; Oryza sativa Japonica Group Os01g0807900; Pan troglodytes DPYSL5, DPYS; Pseudomonas aeruginosa PAO1 dht; Rattus norvegicus Dpysl3, Dpys, Dpysl2, Dpysl5; Xenopus tropicalis dpysl3
Leads to: step 5

Step 5: State transition
Inputs: H2O + Beta-Ureidoisobutyrate
Outputs: NH4 + + CO2 + Beta-Aminoisobutyrate
Catalysed by: Beta-Ureidopropionase
Where:
  Beta-Ureidopropionase: family of Homo sapiens UPB1; Arabidopsis thaliana PYD3; Caenorhabditis briggsae A0AAE9DKW9; Caenorhabditis elegans upb-1; Canis lupus familiaris UPB1; Macaca mulatta UPB1; Mus musculus Upb1; Pan troglodytes UPB1
Leads to: step 6

Step 6: State transition
Inputs: 2-Oxoglutarate + Beta-Aminoisobutyrate
Outputs: Methylmelonate semialdehyde + Glutamate
Catalysed by: Aminotransferase
Where:
  Aminotransferase: family of Homo sapiens ABAT; Aspergillus nidulans FGSC A4 gatA; Bos taurus ABAT; Caenorhabditis elegans gta-1; Canis lupus familiaris ABAT; Mus musculus Abat; Mycosarcoma maydis GATA; Pan troglodytes ABAT; Rattus norvegicus Abat; Saccharomyces cerevisiae S288C UGA1
Leads to: step 7

Step 7: State transition
Inputs: Methylmelonate semialdehyde + CoA-SH + NAD+
Outputs: NADH + H+ + Methylmelonyl-CoA
Catalysed by: Methylmalonate Semialdehyde Dehydrogenase
Where:
  Methylmalonate Semialdehyde Dehydrogenase: family of Homo sapiens ALDH6A1; Arabidopsis thaliana ALDH6B2; Bacillus subtilis subsp. subtilis str. 168 iolA; Bos taurus ALDH6A1; Canis lupus familiaris ALDH6A1; Drosophila melanogaster CG17896; Macaca mulatta ALDH6A1; Monodelphis domestica ALDH6A1; Mus musculus Aldh6a1; Mycobacterium tuberculosis H37Rv mmsA; Oryza sativa Japonica Group Os07g0188800; Pan troglodytes ALDH6A1; Pseudomonas aeruginosa PAO1 mmsA; Rattus norvegicus Aldh6a1; Saccharolobus solfataricus P2 SSO1218; Streptomyces coelicolor A3(2) msdA
Leads to: step 8

Step 8: Known transition omitted
Inputs: Methylmelonyl-CoA
Outputs: Succinyl-CoA

Step 9: State transition
Inputs: H2O + CMP
Outputs: Pi + Cytidine
Catalysed by: 5'-Nucleotidase
Leads to: step 10

Step 10: State transition
Inputs: H2O + Cytidine
Outputs: NH4 + + Uridine
Catalysed by: Cytidine Deaminase
Where:
  Cytidine Deaminase: family of Homo sapiens CDA; Caenorhabditis elegans cdd-1; Pan troglodytes CDA
Leads to: step 12

Step 11: State transition
Inputs: H2O + UMP
Outputs: Uridine + Pi
Catalysed by: 5'-Nucleotidase
Leads to: step 12

Step 12: State transition
Inputs: Uridine + Pi
Outputs: Ribose-1-Phosphate + Uracil
Catalysed by: Nucleoside Phosphorylase
Leads to: step 13

Step 13: State transition
Inputs: NADH + H+ + Uracil
Outputs: Dihydrouracil + NAD+
Catalysed by: Dihydrouracil Dehydrogenase
Leads to: step 14

Step 14: State transition
Inputs: Dihydrouracil + H2O
Outputs: Beta-Ureidopropionate
Catalysed by: Dihydropyrimidinase
Leads to: step 15

Step 15: State transition
Inputs: H2O + Beta-Ureidopropionate
Outputs: Beta-Alanine + NH4 + + CO2
Catalysed by: Beta-Ureidopropionase

Members (10): ABAT, ALDH6A1, CDA, DPYD, DPYS, DPYSL2, DPYSL3, DPYSL5, NT5E, UPB1

Pathway: Pyrimidine Metabolism
PANTHER Pathway P02771

The pattern of breakdown is very different for the two types of nucletide bases, purines and pyrimidines. In the case of pyrimidines the ring is reduced and then opened, and with the exception of beta-alanine the nitrogen is removed by deamination and transamination as ammonia, which must ultimately be converted into urea. However, in the case of purines only the amino nitrogen outside the ring is removed as ammonia. The purine ring itself is oxidized to uric acid by xanthine oxidase and excreted. In humans and primates, the conversion of urate to allantoin occurs non-enzymatically by interaction with oxygen free radicals.
Reference: Biochemiscal Pathways - An Atlas of Biochemistry and Molecular Biology Edited by Gerhard Michal
Reference: Color Atlas of Biochemistry by Jan Koolman and Klaus-Heinrich Rohm
Reference: Human Metabolism by Ramsey Bronk